CXCL13
Organism: Homo sapiens
Protein name: C-X-C motif chemokine 13

Receptors in cell-cell communication lists:
1. CXCR5 (C-X-C chemokine receptor type 5): listed by Baccin 2019 (via LIANA), CellCall (via LIANA), CellChatDB (via LIANA), CellChatDB v2, CellPhoneDB (via LIANA), CellPhoneDB v5, CellTalkDB, Cellinker (via LIANA), ConnectomeDB2025, Guide to Pharmacology (via LIANA), HPMR (via LIANA), ICELLNET (via LIANA), ICELLNET v2, Kirouac 2010 (via LIANA), LIANA consensus, LRdb, NicheNet v1, NicheNet v2, OmniPath ligrecextra, Pavlicev 2017, Qiao 2014, Ramilowski 2015, connectomeDB2020, iTALK; CXCL signalling; secreted signaling; KEGG: hsa04060; Signaling by Chemokines; ligand-receptor; Chemokine: CXC; secreted ligand; literature supported; stimulation; cytokine; PMID 24218476, 22633458, 10699158, 9463416, 9486651, 22913878, 28389721
2. CXCR3 (C-X-C chemokine receptor type 3): listed by Baccin 2019 (via LIANA), CellCall (via LIANA), CellChatDB (via LIANA), CellChatDB v2, CellTalkDB, Cellinker (via LIANA), ConnectomeDB2025, ICELLNET (via LIANA), ICELLNET v2, LIANA consensus, LRdb, NicheNet v1, NicheNet v2, OmniPath ligrecextra, Qiao 2014, Ramilowski 2015, connectomeDB2020, iTALK; CXCL signalling; secreted signaling; KEGG: hsa04060; Chemokine: CXC; secreted ligand; literature supported; predicted; stimulation; cytokine; PMID 22633458, 11554781, 16189514
3. ACKR4 (Atypical chemokine receptor 4): listed by Baccin 2019 (via LIANA), CellPhoneDB (via LIANA), CellPhoneDB v5, CellTalkDB, Cellinker (via LIANA), ICELLNET (via LIANA), ICELLNET v2, LIANA consensus, LRdb, NicheNet v1, NicheNet v2, OmniPath ligrecextra, Ramilowski 2015, connectomeDB2020, iTALK; Signaling by Chemokines; ligand-receptor; Chemokine: CXC; secreted ligand; literature supported; predicted; cytokine; PMID 24218476, 22633458, 706668, 10706668
4. CCR10 (C-C chemokine receptor type 10): listed by Baccin 2019 (via LIANA), CellCall (via LIANA), CellTalkDB, Cellinker (via LIANA), LIANA consensus, LRdb, NicheNet v1, NicheNet v2, OmniPath ligrecextra, Qiao 2014, Ramilowski 2015, connectomeDB2020, iTALK; secreted ligand; literature supported; predicted; stimulation; cytokine; PMID 10706668
5. OPRD1 (Delta-type opioid receptor): listed by CellTalkDB, LIANA consensus, LRdb, NicheNet v1, OmniPath ligrecextra, Ramilowski 2015, iTALK; putative; predicted; cytokine; PMID 32196115
6. ACKR1 (Atypical chemokine receptor 1): listed by CellChatDB (via LIANA), CellChatDB v2, Cellinker (via LIANA), ConnectomeDB2025, LIANA consensus, NicheNet v2; CXCL signalling; secreted signaling; PMID 26740381, 15358176
7. ADRA2A (Alpha-2A adrenergic receptor): listed by CellTalkDB, LIANA consensus, LRdb, NicheNet v1, OmniPath ligrecextra; predicted; PMID 32196115
8. GRM7 (Metabotropic glutamate receptor 7): listed by CellTalkDB, LIANA consensus, LRdb, NicheNet v1, OmniPath ligrecextra; predicted; PMID 32196115
9. MTNR1A (Melatonin receptor type 1A): listed by CellTalkDB, LIANA consensus, LRdb, NicheNet v1, OmniPath ligrecextra; predicted; PMID 32196115
10. HTR2A (5-hydroxytryptamine receptor 2A): listed by LRdb, OmniPath ligrecextra, Ramilowski 2015, iTALK; putative; cytokine
11. ACKR3 (Atypical chemokine receptor 3): listed by NicheNet v1; predicted
12. ACKR5 (Atypical chemokine receptor 5): listed by ConnectomeDB2025; PMID 33875597, 37554323
13. ADORA1 (Adenosine receptor A1): listed by NicheNet v1; predicted
14. ADORA3 (Adenosine receptor A3): listed by NicheNet v1; predicted
15. ADRA2B (Alpha-2B adrenergic receptor): listed by NicheNet v1; predicted
16. ADRA2C (Alpha-2C adrenergic receptor): listed by NicheNet v1; predicted
17. AGTR2 (Type-2 angiotensin II receptor): listed by NicheNet v1; predicted
18. APLNR (Apelin receptor): listed by NicheNet v1; predicted
19. BDKRB1 (B1 bradykinin receptor): listed by NicheNet v1; predicted
20. BDKRB2 (B2 bradykinin receptor): listed by NicheNet v1; predicted
21. C3AR1 (C3a anaphylatoxin chemotactic receptor): listed by NicheNet v1; predicted
22. C5AR1 (C5a anaphylatoxin chemotactic receptor 1): listed by NicheNet v1; predicted
23. CASR (Extracellular calcium-sensing receptor): listed by NicheNet v1; predicted
24. CCR1 (C-C chemokine receptor type 1): listed by NicheNet v1; predicted
25. CCR2 (C-C chemokine receptor type 2): listed by NicheNet v1; predicted
26. CCR3 (C-C chemokine receptor type 3): listed by NicheNet v1; predicted
27. CCR4 (C-C chemokine receptor type 4): listed by NicheNet v1; predicted
28. CCR5 (C-C chemokine receptor type 5): listed by NicheNet v1; predicted
29. CCR6 (C-C chemokine receptor type 6): listed by NicheNet v1; predicted
30. CCR7 (C-C chemokine receptor type 7): listed by NicheNet v1; predicted
31. CCR8 (C-C chemokine receptor type 8): listed by NicheNet v1; predicted
32. CCR9 (C-C chemokine receptor type 9): listed by NicheNet v1; predicted
33. CCRL1: listed by Qiao 2014
34. CHRM2 (Muscarinic acetylcholine receptor M2): listed by NicheNet v1; predicted
35. CHRM4 (Muscarinic acetylcholine receptor M4): listed by NicheNet v1; predicted
36. CNR1 (Cannabinoid receptor 1): listed by NicheNet v1; predicted
37. CNR2 (Cannabinoid receptor 2): listed by NicheNet v1; predicted
38. CXCR1 (C-X-C chemokine receptor type 1): listed by NicheNet v1; predicted
39. CXCR2 (C-X-C chemokine receptor type 2): listed by NicheNet v1; predicted
40. CXCR4 (C-X-C chemokine receptor type 4): listed by NicheNet v1; predicted
41. CXCR6 (C-X-C chemokine receptor type 6): listed by NicheNet v1; predicted
42. DRD2 (Dopamine receptor D2): listed by NicheNet v1; predicted
43. DRD3 (Dopamine receptor D3): listed by NicheNet v1; predicted
44. DRD4 (Dopamine receptor D4): listed by NicheNet v1; predicted
45. FPR1 (N-formyl peptide receptor 1): listed by NicheNet v1; predicted
46. FPR2 (N-formyl peptide receptor 2): listed by NicheNet v1; predicted
47. GABBR1 (Gamma-aminobutyric acid type B receptor subunit 1): listed by NicheNet v1; predicted
48. GABBR2 (Gamma-aminobutyric acid type B receptor subunit 2): listed by NicheNet v1; predicted
49. GALR1 (Galanin receptor type 1): listed by NicheNet v1; predicted
50. GALR2 (Galanin receptor type 2): listed by NicheNet v1; predicted
51. GALR3 (Galanin receptor type 3): listed by NicheNet v1; predicted
52. GPER1 (G protein-coupled estrogen receptor 1): listed by NicheNet v1; predicted
53. GPR17 (Uracil nucleotide/cysteinyl leukotriene receptor): listed by NicheNet v1; predicted
54. GPR18 (N-arachidonyl glycine receptor): listed by NicheNet v1; predicted
55. GPR55 (G protein-coupled receptor 55): listed by NicheNet v1; predicted
56. GRM2 (Metabotropic glutamate receptor 2): listed by NicheNet v1; predicted
57. GRM3 (Metabotropic glutamate receptor 3): listed by NicheNet v1; predicted
58. GRM4 (Metabotropic glutamate receptor 4): listed by NicheNet v1; predicted
59. GRM6 (Metabotropic glutamate receptor 6): listed by NicheNet v1; predicted
60. GRM8 (Metabotropic glutamate receptor 8): listed by NicheNet v1; predicted
61. HCAR1 (Hydroxycarboxylic acid receptor 1): listed by NicheNet v1; predicted
62. HCAR2 (Hydroxycarboxylic acid receptor 2): listed by NicheNet v1; predicted
63. HCAR3 (Hydroxycarboxylic acid receptor 3): listed by NicheNet v1; predicted
64. HRH3 (Histamine H3 receptor): listed by NicheNet v1; predicted
65. HRH4 (Histamine H4 receptor): listed by NicheNet v1; predicted
66. HTR1A (5-hydroxytryptamine receptor 1A): listed by NicheNet v1; predicted
67. HTR1B (5-hydroxytryptamine receptor 1B): listed by NicheNet v1; predicted
68. HTR1D (5-hydroxytryptamine receptor 1D): listed by NicheNet v1; predicted
69. HTR1F (5-hydroxytryptamine receptor 1F): listed by NicheNet v1; predicted
70. HTR5A (5-hydroxytryptamine receptor 5A): listed by NicheNet v1; predicted
71. LPAR1 (Lysophosphatidic acid receptor 1): listed by NicheNet v1; predicted
72. LPAR2 (Lysophosphatidic acid receptor 2): listed by NicheNet v1; predicted
73. LPAR3 (Lysophosphatidic acid receptor 3): listed by NicheNet v1; predicted
74. LPAR5 (Lysophosphatidic acid receptor 5): listed by NicheNet v1; predicted
75. MCHR1 (Melanin-concentrating hormone receptor 1): listed by NicheNet v1; predicted
76. MTNR1B (Melatonin receptor type 1B): listed by NicheNet v1; predicted
77. NMUR1 (Neuromedin-U receptor 1): listed by NicheNet v1; predicted
78. NMUR2 (Neuromedin-U receptor 2): listed by NicheNet v1; predicted
79. NPBWR1 (Neuropeptides B/W receptor type 1): listed by NicheNet v1; predicted
80. NPY1R (Neuropeptide Y receptor type 1): listed by NicheNet v1; predicted
81. NPY2R (Neuropeptide Y receptor type 2): listed by NicheNet v1; predicted
82. NPY4R (Neuropeptide Y receptor type 4): listed by NicheNet v1; predicted
83. NPY5R (Neuropeptide Y receptor type 5): listed by NicheNet v1; predicted
84. OPRK1 (Kappa-type opioid receptor): listed by NicheNet v1; predicted
85. OPRL1 (Nociceptin receptor): listed by NicheNet v1; predicted
86. OPRM1 (Mu-type opioid receptor): listed by NicheNet v1; predicted
87. OXGR1 (2-oxoglutarate receptor 1): listed by NicheNet v1; predicted
88. P2RY12 (P2Y purinoceptor 12): listed by NicheNet v1; predicted
89. P2RY13 (P2Y purinoceptor 13): listed by NicheNet v1; predicted
90. P2RY14 (P2Y purinoceptor 14): listed by NicheNet v1; predicted
91. P2RY4 (P2Y purinoceptor 4): listed by NicheNet v1; predicted
92. PTGDR2 (Prostaglandin D2 receptor 2): listed by NicheNet v1; predicted
93. PTGER3 (Prostaglandin E2 receptor EP3 subtype): listed by NicheNet v1; predicted
94. RXFP3 (Relaxin-3 receptor 1): listed by NicheNet v1; predicted
95. RXFP4 (Relaxin-3 receptor 2): listed by NicheNet v1; predicted
96. S1PR1 (Sphingosine 1-phosphate receptor 1): listed by NicheNet v1; predicted
97. S1PR2 (Sphingosine 1-phosphate receptor 2): listed by NicheNet v1; predicted
98. S1PR3 (Sphingosine 1-phosphate receptor 3): listed by NicheNet v1; predicted
99. S1PR4 (Sphingosine 1-phosphate receptor 4): listed by NicheNet v1; predicted
100. S1PR5 (Sphingosine 1-phosphate receptor 5): listed by NicheNet v1; predicted
101. SSTR1 (Somatostatin receptor type 1): listed by NicheNet v1; predicted
102. SSTR2 (Somatostatin receptor type 2): listed by NicheNet v1; predicted
103. SSTR3 (Somatostatin receptor type 3): listed by NicheNet v1; predicted
104. SSTR4 (Somatostatin receptor type 4): listed by NicheNet v1; predicted
105. SSTR5 (Somatostatin receptor type 5): listed by NicheNet v1; predicted
106. SUCNR1 (Succinate receptor 1): listed by NicheNet v1; predicted
107. TAS2R1 (Taste receptor type 2 member 1): listed by NicheNet v1; predicted
108. TAS2R10 (Taste receptor type 2 member 10): listed by NicheNet v1; predicted
109. TAS2R13 (Taste receptor type 2 member 13): listed by NicheNet v1; predicted
110. TAS2R14 (Taste receptor type 2 member 14): listed by NicheNet v1; predicted
111. TAS2R16 (Taste receptor type 2 member 16): listed by NicheNet v1; predicted
112. TAS2R3 (Taste receptor type 2 member 3): listed by NicheNet v1; predicted
113. TAS2R31 (Taste receptor type 2 member 31): listed by NicheNet v1; predicted
114. TAS2R38 (Taste receptor type 2 member 38): listed by NicheNet v1; predicted
115. TAS2R39 (Taste receptor type 2 member 39): listed by NicheNet v1; predicted
116. TAS2R4 (Taste receptor type 2 member 4): listed by NicheNet v1; predicted
117. TAS2R40 (Taste receptor type 2 member 40): listed by NicheNet v1; predicted
118. TAS2R41 (Taste receptor type 2 member 41): listed by NicheNet v1; predicted
119. TAS2R46 (Taste receptor type 2 member 46): listed by NicheNet v1; predicted
120. TAS2R60 (Taste receptor type 2 member 60): listed by NicheNet v1; predicted
121. TAS2R7 (Taste receptor type 2 member 7): listed by NicheNet v1; predicted